PER3 (Homo sapiens): relations recorded in Comparative Toxicogenomics Database
Gene-to-gene relations here were derived automatically, often by joining two papers through a shared chemical. They need not mean that one gene acts on the other.

PER3 has its expression controlled by NOG [PMID 27188386]; TP53 [PMID 19946333].
PER3 has its state changed by AQP7 [PMID 11972053, 32406909]; AQP9 [PMID 11972053, 19341753, 32406909]; AS3MT [PMID 28537708, 32406909]; CTSL [PMID 23968587, 32406909]; GSTO1 [PMID 16930657, 32406909]; PNP [PMID 12928150, 19248796, 32406909]; SLCO1B1 [PMID 16479312, 32406909].
PER3 is affected by CGP 52608 [PMID 28238834]; FR900359 [PMID 37730182]; Selenium [PMID 19244175]; Vitamin E [PMID 19244175]; Zinc deficiency [PMID 18356318]; aldehyde [PMID 25014914]; all-trans-retinoic acid [PMID 33167477]; arsenite(3-) [PMID 32406909]; benzo[a]pyrene [PMID 27901495]; bis(2-ethylhexyl) phthalate [PMID 31163220]; butanal [PMID 26079696]; cannabidiol [PMID 33244087]; cisplatin [PMID 27392435]; cyclosporin A [PMID 20106945]; dicrotophos [PMID 28302478]; disodium selenite [PMID 18175754]; dorsomorphin [PMID 27188386]; doxorubicin [PMID 29803840]; iron dichloride [PMID 35984750]; lead(0) [PMID 19921347]; methotrexate [PMID 24449571]; methylmercury chloride [PMID 28001369]; methylmercury compound [PMID 22129749]; nickel atom [PMID 25583101]; ochratoxin A [PMID 30559759].
PER3 is affected by paracetamol [PMID 21420995]; pentanal [PMID 26079696]; perfluorohexanesulfonic acid [PMID 25812627]; perfluorooctanoic acid [PMID 25812627]; permethrin [PMID 37047231]; phenethyl isothiocyanate [PMID 26678675]; phenobarbital [PMID 19084549]; phenylmercury acetate [PMID 26272509, 27188386]; potassium chromate [PMID 22714537]; progesterone [PMID 21795739]; propanal [PMID 26079696]; silicon dioxide [PMID 25895662]; temozolomide [PMID 31758290]; tunicamycin [PMID 22378314]; urethane [PMID 28818685]; valproic acid [PMID 23179753, 24935251, 26272509, 27188386, 28001369]; vorinostat [PMID 27188386].
PER3 is in a complex with G3BP1; RORA.